Organisms with evidence: Cutaneotrichosporon cutaneum
Source: MetaCyc

Steps:
1. phenol + oxygen + NADPH + H+ => catechol + H2O + NADP+ (EC 1.14.13.7)
   enzyme: phenol,NADPH:oxygen oxidoreductase (2-hydroxylating) [Trichosporon cutaneum], encoded by GI:170525 (P15245); cofactors: FAD

Genes (1): GI:170525

Pathway name: phenol degradation I (aerobic)

Identifier: PWY-5418
Pathway class: Phenol Degradation
Expected taxonomic range: Archaea; Actinobacteria; Fungi; Pseudomonadota
